Reaction: H2O + Glycosyl-N-acylsphingosine <-> N-Acylsphingosine + Sugar (SABIO-RK)
KEGG Reaction: R01501